ribitol 2-dehydrogenase
KEGG ortholog K00039
Symbol: rbtD
EC: 1.1.1.56

Reactions catalysed
- Ribitol + NAD+ <=> D-Ribulose + NADH + H+ (R01895)

Pathways
- Pentose and glucuronate interconversions (map00040)
- Metabolic pathways (map01100)

Functional classification
- Enzymes > 1. Oxidoreductases > 1.1  Acting on the CH-OH group of donors > 1.1.1  With NAD+ or NADP+ as acceptor > 1.1.1.56  ribitol 2-dehydrogenase

Cross-references
- GO: 0050255

References
- Loviny T et al. Ribitol dehydrogenase of Klebsiella aerogenes. Sequence of the structural gene. Biochem J 230:579-85 (1985) PMID:2933028
